Hmgb1: innate immunity interactions
Curated in InnateDB. Organism: Mus musculus.

- Hmgb1 physically associates with the Il5 promoter (complex assembly; Il5 DNA). electrophoretic mobility supershift assay, lymphocyte, T-lymphocyte, PMID 10582349